Subunit: PLSCR1
Organism: Homo sapiens

Complexes listed under this subunit:
1. HT_DM_Cluster477: PLSCR5, DHRS7C, PLSCR1, DHRS7B, PLSCR4, PLSCR3, PLSCR2 [Compleat; PMID 22036573]